EC 2.1.1.154, isoliquiritigenin 2'-O-methyltransferase (SABIO-RK enzyme)
Other names: S-adenosyl-L-methionine:isoliquiritigenin 2'-O-methyltransferase; chalcone OMT; CHMT
Class: Transferases > Transferring one-carbon groups > Methyltransferases

Reactions measured:
- S-Adenosyl-L-methionine + Isoliquiritigenin <-> S-Adenosyl-L-homocysteine + 2'-O-Methylisoliquiritigenin